Reaction: AH2 + NH4(+) + O2 = A + hydroxylamine + H2O
Not balanced or not checked.

The same reaction in each source database:
- Rhea: AH2 + NH4(+) + O2 = hydroxylamine + A + H2O + H(+)

Names: ammonia monooxygenase
EC numbers: 1.14.99.39 (ammonia monooxygenase)
Source identifiers: Rhea 27341
MetaNetX MNXR190307
